KRTAP6-2 (Homo sapiens): relations recorded in Comparative Toxicogenomics Database

KRTAP6-2 is affected by Resveratrol [PMID 23557933]; aflatoxin B1 [PMID 27153756]; benzo[a]pyrene [PMID 27901495]; cyclosporin A [PMID 27989131]; silicon dioxide [PMID 34973136]; valproic acid [PMID 29154799].